Organism: Homo sapiens

Receptors in cell-cell communication lists:
- LRP6 (Low-density lipoprotein receptor-related protein 6): listed by Baccin 2019 (via LIANA), CellCall (via LIANA), CellPhoneDB v5, CellTalkDB, Cellinker (via LIANA), ConnectomeDB2025, EMBRACE (via LIANA), LIANA consensus, LRdb, NicheNet v1, NicheNet v2, OmniPath ligrecextra, Ramilowski 2015, connectomeDB2020, iTALK; Signaling by WNT; ligand-receptor; secreted ligand; literature supported; PMID 30035713, 11357136, 11742004, 12527209, 33961781, 29925589, 21944579
- KREMEN2 (Kremen protein 2): listed by Baccin 2019 (via LIANA), CellTalkDB, Cellinker (via LIANA), ConnectomeDB2025, EMBRACE (via LIANA), LIANA consensus, LRdb, NicheNet v2, OmniPath ligrecextra, Ramilowski 2015, connectomeDB2020, iTALK; secreted ligand; inferred from the human pair; literature supported; PMID 12527209
- KREMEN1 (Kremen protein 1): listed by Cellinker (via LIANA), ConnectomeDB2025, LIANA consensus, NicheNet v2, connectomeDB2020; secreted ligand; inferred from the human pair; PMID 23484855
- LRP5 (Low-density lipoprotein receptor-related protein 5): listed by CellCall (via LIANA), LIANA consensus, NicheNet v2, connectomeDB2020; secreted ligand; PMID 22589387
- KREMEN2+LRP6: listed by CellPhoneDB v5; Signaling by WNT inhibition; ligand-receptor; inhibitory; PMID 12527209
- WNT1 (Proto-oncogene Wnt-1): listed by OmniPath ligrecextra; inhibition
- WNT10A (Protein Wnt-10a): listed by OmniPath ligrecextra; inhibition
- WNT10B (Protein Wnt-10b): listed by OmniPath ligrecextra; inhibition
- WNT16 (Protein Wnt-16): listed by OmniPath ligrecextra; inhibition
- WNT2 (Protein Wnt-2): listed by OmniPath ligrecextra; inhibition
- WNT2B (Protein Wnt-2b): listed by OmniPath ligrecextra; inhibition
- WNT3 (Proto-oncogene Wnt-3): listed by OmniPath ligrecextra; inhibition
- WNT3A (Protein Wnt-3a): listed by OmniPath ligrecextra; inhibition
- WNT4 (Protein Wnt-4): listed by OmniPath ligrecextra; inhibition
- WNT6 (Protein Wnt-6): listed by OmniPath ligrecextra; inhibition
- WNT7A (Protein Wnt-7a): listed by OmniPath ligrecextra; inhibition
- WNT7B (Protein Wnt-7b): listed by OmniPath ligrecextra; inhibition
- WNT8A (Protein Wnt-8a): listed by OmniPath ligrecextra; inhibition
- WNT8B (Protein Wnt-8b): listed by OmniPath ligrecextra; inhibition
- WNT9A (Protein Wnt-9a): listed by OmniPath ligrecextra; inhibition
- WNT9B (Protein Wnt-9b): listed by OmniPath ligrecextra; inhibition

Ligand: DKK2
Protein name: Dickkopf-related protein 2